Reactions and enzymes of one metabolic pathway
1. medium-chain 3-oxoacyl-[acp] + glycerone phosphate = 2-oxo-3-(phosphooxy)propyl 3-oxoalkanoate + soluble holo-[acyl-carrier protein]
   enzyme: 2-oxo-3-(phosphooxy)propyl 3-oxoalkanoate synthase (EC 2.3.1.277)
   note: natural substrates, generic, protein
   ids: MetaCyc RXN-18648
2. VB type gamma-butyrolactone + NADP+ = A-factor type gamma-butyrolactone + NADPH + H+
   enzyme: A-factor type gamma-butyrolactone 1'-reductase (1S-forming) (EC 1.1.1.413)
   note: natural substrates, protein
   ids: MetaCyc RXN-18649
3. 2-oxo-3-(phosphooxy)propyl 3-oxoalkanoate + H2O = 3-hydroxy-2-oxopropyl 3-oxoalkanoate + phosphate
   enzyme:  (EC 3.1.3)
   note: natural substrates, generic
   ids: MetaCyc RXN-18651
4. A-factor type gamma-butyrolactone + NAD+ = 4-(hydroxymethyl)-3-(5-alkanoyl)-5H-furan-2-one + NADH + H+
   enzyme:  (EC 1.3.1.M14)
   note: natural substrates, generic, protein
   ids: MetaCyc RXN-18650
5. 3-hydroxy-2-oxopropyl 3-oxoalkanoate = 4-(hydroxymethyl)-3-(5-alkanoyl)-5H-furan-2-one + H2O
   enzyme: no enzyme assigned
   note: natural substrates, generic
   ids: MetaCyc RXN-18652
Gene names in square brackets are Swiss-Prot proteins with that EC number.

Pathway: virginiae butanolide type gamma-butyrolactones biosynthesis (MetaCyc pathway; reactions matched in BKMS-react)